ZNF407 (zinc finger protein 407)
Homo sapiens, CollecTRI2

Regulator class: DNA-binding transcription factor
Content: signed links from curated resources and from text mining of abstracts (ExTRI2); counts in brackets are statements of an increase or a decrease

Activated targets (4):
- PPARD (peroxisome proliferator activated receptor delta): ExTRI2; PMID 27624101
- PPARG (peroxisome proliferator activated receptor gamma): ExTRI2; PMID 27624101
- SLC2A4 (solute carrier family 2 member 4): ExTRI2; PMID 25596527, 27624101
- PPARA (peroxisome proliferator activated receptor alpha): ExTRI2; PMID 27624101

Repressed targets (1):
- WDR5 (WD repeat domain 5): ExTRI2; PMID 28300833
